Pathway figure: Summarized schematic model
Paper: Increased GSNOR Expression during Aging Impairs Cognitive Function and Decreases S-Nitrosation of CaMKIIα. Yuying Zhang, et al. J Neurosci. 2017 Oct 4;37(40):9741-9758. PMC6596611, F11
Possible Homo sapiens genes, matched automatically to the figure's text: MICE, ADH5, SKIL, SBNO2, SBNO1, CAMK2A, TCF23

Caption: Summarized schematic model. GSNOR expression increased in aging mouse hippocampus. TG mice overexpressing GSNOR exclusively in neurons (GNSOR TG mice) had cognitive impairment, LTP impairment, and lower dendrite spine. GSNOR KO mice rescued age-related cognitive impairment. GSNOR induced cognitive impairment by downregulated S-nitrosated CaMKIIα, inhibited CaMKIIα synaptosomal accumulation, and downregulated p(S831)-GLUR1. Supplement of the NO signaling pathway rescued GSNOR TG mouse cognitive impairment.
